EC 5.1.3.8: N-acylglucosamine 2-epimerase (BRENDA) (part 1 of 2)
Reaction: N-acyl-D-glucosamine = N-acyl-D-mannosamine
Class: Isomerases > Racemases and epimerases > Acting on carbohydrates and derivatives
Synonyms: Acylglucosamine 2-epimerase, N-Acetylglucosamine 2-epimerase, Epimerase, acylglucosamine 2-, Renin-binding protein, GlcNAc 2-epimerase, N-acetyl-D-glucosamine 2-epimerase, RNBP, AGE, renin binding protein, N-acylglucosamine 2-epimerase, N-acyl-D-glucosamine 2-epimerase, bGlcNAc 2-epimerase, N-acetyl-D-glucosamine-2-epimerase, AGE2, AvaAGE, anAGE, PhGn2E, bage, GlcNAc-2-epimerase
KEGG pathways: Amino sugar and nucleotide sugar metabolism
MetaCyc pathways: N-acetylneuraminate and N-acetylmannosamine degradation II

Van Rinsum, J.; van Dijk, W.; Hooghwinkel, G.J.M.; Ferwerda, W. Subcellular localization and tissue distribution of sialic acid precursor-forming enzymes (1983), Biochem. J., 210, 21-28.
Organisms: Rattus norvegicus, Rattus norvegicus Wistar
Substrates and products: N-Acyl-D-glucosamine -> N-Acyl-D-mannosamine [Rattus norvegicus, Rattus norvegicus Wistar]
Localisation: soluble [Rattus norvegicus]
Source tissue: brain [Rattus norvegicus]; kidney [Rattus norvegicus]; liver [Rattus norvegicus]; lung [Rattus norvegicus]; pancreas [Rattus norvegicus]; salivary gland [Rattus norvegicus]; spleen [Rattus norvegicus]; thymus [Rattus norvegicus]; thyroid gland [Rattus norvegicus]

Corfield, A.P.; Clamp, J.R.; Wagner, S.A. The metabolism of sialic acids in isolated rat colonic mucosal cells (1983), Biochem. Soc. Trans., 11, 767-768.
Organisms: Rattus norvegicus, Rattus norvegicus Sprague-Dawley
Substrates and products: N-Acyl-D-glucosamine -> N-Acyl-D-mannosamine [Rattus norvegicus, Rattus norvegicus Sprague-Dawley]
Source tissue: intestinal mucosa (enzyme activity is equal to or only 2fold lower than in liver) [Rattus norvegicus]

Corfield, A.P.; Rainey, J.B.; Clamp, J.R.; Wagner, S.A. Rat colonic mucosal cell sialic acid metabolism in azoxymethane-induced tumours (1985), Biochim. Biophys. Acta, 840, 264-270.
Organisms: Rattus norvegicus
Natural substrates and products: N-acylglucosamine 2-epimerase is involved in sialic acid metabolism
Substrates and products: N-Acyl-D-glucosamine -> N-Acyl-D-mannosamine
Localisation: cytosol
Source tissue: intestinal mucosa (normal, non-malignant. Low activity in tumour cells)

Corfield, A.P.; Clamp, J.R.; Wagner, S.A. The metabolism of sialic acids in isolated rat colonic mucosal cells (1985), Biochem. J., 226, 163-174.
Organisms: Rattus norvegicus, Rattus norvegicus Sprague-Dawley
Natural substrates and products: regulatory enzyme in sialic acid biosynthesis in liver [Rattus norvegicus, Rattus norvegicus Sprague-Dawley]
Substrates and products: N-Acyl-D-glucosamine -> N-Acyl-D-mannosamine [Rattus norvegicus, Rattus norvegicus Sprague-Dawley]
Source tissue: intestinal mucosa (activity is 20fold lower in colonic mucosa than in liver) [Rattus norvegicus]; liver [Rattus norvegicus]

Datta, A. N-Acetylglucosamine 2-epimerase from hog kidney (1975), Methods Enzymol., 41, 407-412.
Organisms: Sus scrofa
Substrates and products: N-acetyl-D-mannosamine <=> N-acetyl-D-glucosamine; N-Acyl-D-glucosamine -> N-Acyl-D-mannosamine
Cofactors: ATP (stimulates)
KM: 1.7 mM for N-acetyl-D-mannosamine (in presence of saturating concentrations of ATP); 9 mM for N-acetyl-D-mannosamine (in absence of ATP)
Source tissue: kidney (cortex)
pH optimum: 7.4

Ghosh, S.; Roseman, S. N-Acetylglucosamine 2-epimerase from hog kidney (1966), Methods Enzymol., 8, 191-195.
Organisms: Sus scrofa
Substrates and products: N-acetyl-D-glucosamine <=> N-acetyl-D-mannosamine; N-acetyl-D-mannosamine <=> N-acetyl-D-glucosamine; N-Acyl-D-glucosamine -> N-Acyl-D-mannosamine (r)
Cofactors: ATP (stimulates); ATP (Km: 1 mM); ATP (absolute requirement for ATP, but no conversion to ADP or AMP); dATP (can partially replace ATP in stimulation)
Inhibitors (-): EDTA
KM: 3 mM for N-acetyl-D-mannosamine; 3.4 mM for N-acetyl-D-glucosamine
Specific activity: 5.3 µmol/min/mg
Source tissue: kidney
pH optimum: 7-8
pH range: 6.3-8.3 (6.3: about 50% of maximal activity, 8.3: about 80% of maximal activity)
Storage: stored in ice, stable for ar least 1 week

Ghosh, S.; Roseman, S. The sialic acids. V. N-Acyl-D-glucosamine 2-epimerase (1965), J. Biol. Chem., 240, 1531-1536.
Organisms: Sus scrofa
Protein: hog
Substrates and products: N-Acyl-D-glucosamine -> N-Acyl-D-mannosamine (r); N-Acyl-D-glucosamine -> N-Acyl-D-mannosamine (also catalyzes epimerization of the corresponding N-glycolyl derivatives)
Cofactors: ATP (absolute requirement for ATP, but no conversion to ADP or AMP); dATP
Inhibitors (-): EDTA (inhibition can be overcome by Mg2+)
Specific activity: 5.3 µmol/min/mg
Source tissue: kidney (cortex)
pH optimum: 7-8
pH range: 6.3-8.3 (6.3: about 50% of maximal activity, 8.3: about 80% of maximal activity)
Stability: not stable to freezing and thawing; stable to dialysis

Maru, I.; Ohta, Y.; Murata, K.; Tsukada, Y. Molecular cloning and identification of N-acetyl-D-glucosamine 2-epimerase from porcine kidney as a renin-binding protein (1996), J. Biol. Chem., 271, 16294-16299.
Organisms: Sus scrofa
Protein: RENBP (P17560)
Natural substrates and products: involved in biosynthesis of N-acetylneuraminic acid
Substrates and products: N-acetyl-D-glucosamine <=> N-acetyl-D-mannosamine; N-acetyl-D-mannosamine <=> N-acetyl-D-glucosamine; N-Acyl-D-glucosamine -> N-Acyl-D-mannosamine (r)
Cofactors: ATP (not essential for reaction, but 20fold enhancement of activity, Km: 0.018 mM); dATP (not essential for reaction, but 20fold enhancement of activity)
KM: 6.3 mM for N-acetyl-D-mannosamine; 7.4 mM for N-acetyl-D-glucosamine
Source tissue: kidney
Subunits: dimer (2 * 45000, SDS-PAGE)
Molecular weight: 45000 Da (2 * 45000, SDS-PAGE); 93000 Da (sedimentation equilibrium)
pH optimum: 6.8
Temperature optimum: 47 °C
Storage: -20°C, 20 mM potassium phosphate buffer, pH 7.6, 1.0 mM EDTA, 0.05% 2-mercaptoethanol, 5.0% sucrose, stable for at least 6 months
Cloning: expression in Escherichia coli

Maru, I.; Ohnishi, J.; Ohta, Y.; Hashimoto, W.; Tsukada, Y.; Murata, K.; Mikami, B. Crystallization and preliminary X-ray diffraction studies of N-acetyl-D-glucosamine 2-epimerase from porcine kidney (1996), J. Biochem., 120, 481-482.
Organisms: Sus scrofa
Substrates and products: N-Acyl-D-glucosamine -> N-Acyl-D-mannosamine
Source tissue: kidney
Crystal structure: enzyme expressed in Escherichia coli

Maru, I.; Ohnishi, J.; Ohta, Y.; Tsukada, Y. Simple and large-scale production of N-acetylneuraminic acid from N-acetyl-D-glucosamine and pyruvate using N-acyl-D-glucosamine 2-epimerase and N-acetylneuraminate lyase (1998), Carbohydr. Res., 306, 575-578.
Organisms: Escherichia coli
Substrates and products: N-acetyl-D-glucosamine -> N-acetyl-D-mannosamine
pH optimum: 7.2
Temperature optimum: 30 °C

Corfield, A.P.; Rainey, J.B.; Clamp, J.R.; Wagner, S.A. Changes in the activity of the enzymes involved in sialic acid metabolism in isolated rat colonic mucosal cells on administration of azoxymethane (1983), Biochem. Soc. Trans., 11, 766-767.
Organisms: Rattus norvegicus, Rattus norvegicus Sprague-Dawley
Substrates and products: N-Acyl-D-glucosamine -> N-Acyl-D-mannosamine [Rattus norvegicus, Rattus norvegicus Sprague-Dawley]
Source tissue: intestinal mucosa (normal, non-malignant. Low activity in tumour cells) [Rattus norvegicus]

Tabata, K.; Koizumi, S.; Endo, T.; Ozaki, A. Production of N-acetyl-D-neuraminic acid by coupling bacteria expressing N-acetyl-D-glucosamine 2-epimerase and N-acetyl-D-neuraminic acid synthetase (2002), Enzyme Microb. Technol., 30, 327-333.
Organisms: Synechocystis sp.
Substrates and products: N-acetyl-D-mannosamine <=> N-acetyl-D-glucosamine
Cofactors: ATP (essential for activity)
KM: 4.76 mM for N-acetyl-D-mannosamine; 6.94 mM for N-acetyl-D-glucosamine
Cloning: expression in Escherichia coli
Purification: recombinant enzyme
Application: synthesis (production of N-acetyl-D-neuraminic acid by coupling bacteria expressing N-acetyl-D-glucosamine 2-epimerase and N-acetyl-D-neuraminic acid synthetase. Microbial production of N-acetylneuraminic acid is carried out using Escherichia coli overexpressing N-acylglucosamine 2-epimerase and NeuAc synthetase as enzyme sources. Phosphoenolpyruvate and ATP, required as a substrate or a cofactor of the enzymes, are supplied by the activities of Escherichia coli and Corynebacterium ammoniagenes cells. Starting with 800 mM GlcNAc and 360 mM glucose, NeuAc accumulates at 39.7 mM after 22 h)
Names used: GlcNAc 2-epimerase; N-Acetylglucosamine 2-epimerase

Takahashi, S.; Takahashi, K.; Kaneko, T.; Ogasawara, H.; Shindo, S.; Kobayashi, M. Human renin-binding protein is the enzyme N-acetyl-D-glucosamine 2-epimerase (1999), J. Biochem., 125, 348-353.
Organisms: Homo sapiens
Substrates and products: no activity with mannosamine, glucosamine, mannose, glucose and N-acetyl-galactosamine; the enzyme inhibits porcine renin activity through formation of a complex of porcine renin with the recombinant enzyme, the so-called high-molecular-weight renin; N-acetyl-D-mannosamine <=> N-acetyl-D-glucosamine
Activators (+): ATP (required, Km: 0.13 mM)
Inhibitors (-): 5,5'-dithiobis(2-nitrobenzoic acid) (0.1 mM, more than 95% inhibition); Monoiodoacetic acid (10 mM, more than 95% inhibition); NEM (1 mM, more than 95% inhibition)
KM: 12.8 mM for N-acetyl-D-mannosamine (37°C, pH 7.5); 21.3 mM for N-acetyl-D-glucosamine (37°C, pH 7.5)
Specific activity: 35.8 µmol/min/mg (37°C, pH 7.5)
Subunits: dimer (2 * 45000, SDS-PAGE)
Molecular weight: 45000 Da (2 * 45000, SDS-PAGE); 85000 Da (gel filtration)
Cloning: expressed in Escherichia coli JM109 under the transcriptional control of taq promoter

Takahashi, S.; Takahashi, K.; Kaneko, T.; Ogasawara, H.; Shindo, S.; Saito, K.; Kobayashi, M. Identification of cysteine-380 as the essential residue for the human N-acetyl-D-glucosamine 2-epimerase (renin binding protein) (1999), J. Biochem., 126, 639-642.
Organisms: Homo sapiens
Substrates and products: N-acetyl-D-mannosamine -> N-acetyl-D-glucosamine
Inhibitors (-): 5,5'-dithiobis-2-nitrobenzoate (0.1 mM, more than 95% inhibition); Monoiodoacetic acid (10 mM, more than 95% inhibition); NaN3 (10 mM, 18% inhibition); NEM (1 mM, more than 95% inhibition)
Variants: C104S (specific activity in the extract is 25% of that of the wild-type enzyme); C125S (relative specific activity in the extract is nearly the same to that of the wild-type enzyme); C210S (relative specific activity in the extract is nearly the same to that of the wild-type enzyme); C239S (relative specific activity in the extract is nearly the same to that of the wild-type enzyme); C302S (relative specific activity in the extract is nearly the same to that of the wild-type enzyme); C380S (no enzyme activity detected in the extract); C386S (relative specific activity in the extract is nearly the same to that of the wild-type enzyme); C390S (relative specific activity in the extract is nearly the same to that of the wild-type enzyme); C41S (relative specific activity in the extract is nearly the same to that of the wild-type enzyme); C66S (relative specific activity in the extract is nearly the same to that of the wild-type enzyme)
Molecular weight: 82000 Da (gel filtration)
Cloning: expression of wild-type enzyme and mutant enzymes C41S, C66S, C104S, C125S, C210S, C239S, C302S, C380S, C386S and C390S in Escherichia coli
Names used: renin binding protein; RNBP

Takahashi, S.; Kumagai, M.; Shindo, S.; Saito, K.; Kawamura, Y. Renin inhibits N-acetyl-D-glucosamine 2-epimerase (renin-binding protein) (2000), J. Biochem., 128, 951-956.
Organisms: Homo sapiens
Substrates and products: N-acetyl-D-mannosamine -> N-acetyl-D-glucosamine
Inhibitors (-): renin (the 1:1 renin/enzyme complex has only 2% of the activity of the free enzyme)
Molecular weight: 65000 Da (gel filtration)
Names used: Renin-binding protein; RNBP

Takahashi, S.; Takahashi, K.; Kaneko, T.; Ogasawara, H.; Shindo, S.; Saito, K.; Kawamura, Y. Identification of functionally important cysteine residues of the human renin-binding protein as the enzyme N-acetyl-D-glucosamine 2-epimerase (2001), J. Biochem., 129, 529-535.
Organisms: Homo sapiens
Substrates and products: N-acetyl-D-mannosamine -> N-acetyl-D-glucosamine
Variants: C125S (no loss of activity compared to wild-type enzyme); C125S/C210S (mutant enzyme shows 54.8% of the activity relative to the wild-type enzyme); C125S/C210S/C239S (mutant enzyme shows 49.3% of the activity relative to the wild-type enzyme); C125S/C210S/C239S/C203S (mutant enzyme shows 28.7% of the activity relative to the wild-type enzyme); C125S/C210S/C239S/C203S/C386S (mutant enzyme shows 23.8% of the activity relative to the wild-type enzyme); C125S/C210S/C302S/C390S (no activity detected); C125S/C386S (mutant enzyme shows 68.7% of the activity relative to the wild-type enzyme); C125S/C390S (mutant enzyme shows 5.1% of the activity relative to the wild-type enzyme); C210S/C386S (mutant enzyme shows 88.7% of the activity relative to the wild-type enzyme); C210S/C390S (mutant enzyme shows 30.9% of the activity relative to the wild-type enzyme); C239S/C386S (mutant enzyme shows 116% of the activity relative to the wild-type enzyme); C239S/C390S (mutant enzyme shows 27.8% of the activity relative to the wild-type enzyme); C302S/C386S (mutant enzyme shows 65.8% of the activity relative to the wild-type enzyme); C302S/C390S (mutant enzyme shows 7.4% of the activity relative to the wild-type enzyme); C386S (no loss of activity compared to wild-type enzyme); C390S (no loss of activity compared to wild-type enzyme); C41S (no loss of activity compared to wild-type enzyme); C41S/C125S (mutant enzyme shows 17.7% of the activity relative to the wild-type enzyme); C41S/C125S/C210S (mutant enzyme shows 28.1% of the activity relative to the wild-type enzyme); C41S/C125S/C210S/C239S (mutant enzyme shows 9.7% of the activity relative to the wild-type enzyme); C41S/C125S/C210S/C239S/C302S (no activity detected); C41S/C125S/C210S/C239S/C302S/C386S (no activity detected); C41S/C125S/C210S/C239S/C302S/C390S (no activity detected); C41S/C386S (mutant enzyme shows 0.7% of the activity relative to the wild-type enzyme); C41S/C390S (no activity detected); C66S (no loss of activity compared to wild-type enzyme); C66S/C125S (mutant enzyme shows 39.4% of the activity relative to the wild-type enzyme); C66S/C125S/C210S (mutant enzyme shows 23.9% of the activity relative to the wild-type enzyme); C66S/C125S/C210S/C239S (mutant enzyme shows 58.4% of the activity relative to the wild-type enzyme); C66S/C125S/C210S/C239S/C302S (mutant enzyme shows 15.5% of the activity relative to the wild-type enzyme); C66S/C125S/C210S/C302S/C386S (no activity detected); C66S/C125S/C210S/C302S/C390S (no activity detected); C66S/C386S (mutant enzyme shows 113% of the activity relative to the wild-type enzyme); C66S/C390S (mutant enzyme shows 14.4% of the activity relative to the wild-type enzyme); DELTA380-417 (mutant enzyme has no activity); DELTA386-417 (mutant enzyme has no activity); DELTA390-417 (mutant enzyme has no activity); DELTA400-417 (C-terminal deletion mutant has approximately 50% activity relative to the wild-type enzyme); mutational analysis of multi-cysteine/serine mutants reveals that Cys41 and Cys390 are critical for the activity or stabilization of the enzyme, while cysteine residues in the middle of the enzyme, Cys125, Cys210, Cys239, and Cys302 have no essential function in relation to the activity
Cloning: construction of several C-terminal deletion and multi-cysteine/serine mutants and expression in Escherichia coli

Takahashi, S.; Ogasawara, H.; Takahashi, K.; Hori, K.; Saito, K.; Mori, K. Identification of a domain conferring nucleotide binding to the N-acetyl-D-glucosamine 2-epimerase (renin binding protein) (2002), J. Biochem., 131, 605-610.
Organisms: Homo sapiens, Rattus norvegicus
Cofactors: ATP (required in catalytic amounts, Km: 0.0055 mM) [Rattus norvegicus]; ATP (required in catalytic amounts, Km: 0.073 mM) [Homo sapiens]
Variants: construction of a series of chimeric enzymes successively replacing the three domains of the human enzyme - N-terminal, middle, and C-terminal - with the corresponding domains of the rat enzyme. Chimerae are expressed in Escherichia coli JM109 under the control of the Taq promoter. Chimeric enzymes of HHR, RHH and RHR - where H is a human type domain and R is a rat type domain - have nearly the same nucleotide specificity as the human enzyme. HRR, HRH, and RRH chimeras have the same nucleotide specificity as the rat enzyme. These results indicate that the middle domain of the enzyme molecule participates in the specificity for and binding of nucleotides [Homo sapiens]; construction of a series of chimeric enzymes successively replacing the three domains of the human enzyme - N-terminal, middle, and C-terminal - with the corresponding domains of the rat enzyme. Chimeras are expressed in Escherichia coli JM109 under the control of the Taq promoter. Chimeric enzymes of HHR, RHH and RHR - where H is a human type domain and R is a rat type domain - have nearly the same nucleotide specificity as the human enzyme. HRR, HRH, and RRH chimeras have the same nucleotide specificity as the rat enzyme. These results indicate that the middle domain of the enzyme molecule participates in the specificity for and binding of nucleotides [Rattus norvegicus]
Stability: hydrolysis of wild-type and mutant enzymes by thermolysin in absence of ATP, no hydrolysis in presence of ATP [Homo sapiens, Rattus norvegicus]
Cloning: construction of a series of chimeric enzymes successively replacing the three domains of the human enzyme - N-terminal, middle, and C-terminal - with the corresponding domains of the rat enzyme. Chimeras are expressed in Escherichia coli JM109 under the control of the Taq promoter [Homo sapiens, Rattus norvegicus]
Names used: GlcNAc 2-epimerase [Homo sapiens, Rattus norvegicus]

Luchansky, S.J.; Yarema, K.J.; Takahashi, S.; Bertozzi, C.R. GlcNAc 2-epimerase can serve a catabolic role in sialic acid metabolism (2003), J. Biol. Chem., 278, 8035-8042.
Organisms: Homo sapiens
Natural substrates and products: N-acetyl-D-mannosamine -> N-acetyl-D-glucosamine (the enzyme can serve a catabolic role, diverting metabolic flux from the sialic acid pathway)
Substrates and products: N-acetyl-D-mannosamine -> N-acetyl-D-glucosamine
Cloning: expression in Jurkat cells
Names used: GlcNAc 2-epimerase

Itoh, T.; Mikami, B.; Maru, I.; Ohta, Y.; Hashimoto, W.; Murata, K. Crystal structure of N-acyl-D-glucosamine 2-epimerase from porcine kidney at 2.0 A resolution (2000), J. Mol. Biol., 303, 733-744.
Organisms: Sus scrofa
Crystal structure: hanging drop vapor diffusion method, structure determination by the multiple isomorphous replacement method
Names used: AGE

Lee, J.O.; Yi, J.K.; Lee, S.G.; Takahashi, S.; Kim, B.G. Production of N-acetylneuraminic acid from N-acetylglucosamine and pyruvate using recombinant human renin binding protein and sialic acid aldolase in one pot (2004), Enzyme Microb. Technol., 35, 121-125.
Organisms: Homo sapiens
Inhibitors (-): pyruvate
Application: synthesis (production of N-acetylneuraminic acid from N-acetylglucosamine and pyruvate using recombinant human renin binding protein showing GlcNAc-2-epimerase activity and sialic acid aldolase in a coupling reaction)
Names used: renin binding protein

Takahashi, S.; Hori, K.; Ogasawara, H.; Hiwatashi, K.; Sugiyama, T. Effects of nucleotides on the interaction of renin with GlcNAc 2-epimerase (renin binding protein, RnBP) (2006), J. Biochem., 140, 725-730.
Organisms: Sus scrofa
Protein: RENBP (P17560)
Substrates and products: N-acetyl-D-mannosamine -> N-acetyl-D-glucosamine
Activators (+): ADP (stabilizes the dimeric form of the enzyme); ATP (stabilizes the dimeric form of the enzyme, inhibits the heterocomplex with renin, prevents inhibition by NEM, inhibits degradation of the enzyme by thermolysin); dATP (stabilizes the dimeric form of the enzyme)
Inhibitors (-): N-ethylmaleimide (NEM, strong inhibitor in absence of ATP at 0.1-0.3 mM, at 5mM inhibition also in presence of ATP)
Subunits: dimer (resistant to protease digestion)
Molecular weight: 40000 Da (monomer, gel filtration); 65000 Da (dimer, gel filtration)
Names used: GlcNAc 2-epimerase; N-acyl-D-glucosamine 2-epimerase; N-acylglucosamine 2-epimerase; renin binding protein; RNBP (inhibits activity of renin, forms heterocomplex with renin, high molecular weight renin, HMW)

Lee, Y.C.; Chien, H.C.; Hsu, W.H. Production of N-acetyl-D-neuraminic acid by recombinant whole cells expressing Anabaena sp. CH1 N-acetyl-D-glucosamine 2-epimerase and Escherichia coli N-acetyl-D-neuraminic acid lyase (2007), J. Biotechnol., 129, 453-460.
Organisms: Anabaena sp. CH1, Sus scrofa
Protein: age (A4UA16) [Anabaena sp. CH1]; RENBP (P17560) [Sus scrofa]
Substrates and products: N-acetyl-D-glucosamine <=> N-acetyl-D-mannosamine [Sus scrofa, Anabaena sp. CH1]
Metals and ions: Mg2+ [Sus scrofa]; Mg2+ (no effect) [Anabaena sp. CH1]
Activators (+): ADP (20 fold increase in activity) [Anabaena sp. CH1]; AMPPNP (20 fold increase in activity) [Anabaena sp. CH1]; ATP (0.180 mM for maximal activity) [Sus scrofa]; ATP (20 fold increase in activity, 0.020 mM for maximal activity) [Anabaena sp. CH1]; dATP (20 fold increase in activity) [Anabaena sp. CH1]
Inhibitors (-): pyruvate (50% reduced activity at 0.2 M pyruvate) [Anabaena sp. CH1]
KM: 25.4 mM for N-acetyl-D-mannosamine [Anabaena sp. CH1]
Specific activity: 32 µmol/min/mg (in the presence of 1 mM ATP) [Sus scrofa]; 124 µmol/min/mg (in the presence of 1 mM ATP) [Anabaena sp. CH1]
Source tissue: kidney [Sus scrofa]
Molecular weight: 42000 Da (calculated, SDS-PAGE) [Anabaena sp. CH1]
pH optimum: 7 [Anabaena sp. CH1]
pH range: 7-9.5 (more than 90% of maximal activity) [Anabaena sp. CH1]
Temperature optimum: 50 °C [Anabaena sp. CH1]
Temperature range: 35-55 °C (more than 90% of maximal activity) [Anabaena sp. CH1]
Cloning: expression in Escherichia coli [Anabaena sp. CH1]
Purification: of the recombinant protein by immobilized nickel-ion chromatography [Anabaena sp. CH1]
Names used: AGE [Sus scrofa, Anabaena sp. CH1]; bGlcNAc 2-epimerase (recombinant protein) [Sus scrofa, Anabaena sp. CH1]; GlcNAc 2-epimerase [Sus scrofa, Anabaena sp. CH1]; N-acyl-D-glucosamine 2-epimerase [Sus scrofa, Anabaena sp. CH1]; N-acylglucosamine 2-epimerase [Sus scrofa, Anabaena sp. CH1]

Lee, Y.C.; Wu, H.M.; Chang, Y.N.; Wang, W.C.; Hsu, W.H. The central cavity from the (alpha/alpha)6 barrel structure of Anabaena sp. CH1 N-acetyl-D-glucosamine 2-epimerase contains two key histidine residues for reversible conversion (2007), J. Mol. Biol., 367, 895-908.
Organisms: Anabaena sp. CH1
Protein: age (A4UA16)
Substrates and products: N-acetyl-D-mannosamine <=> N-acetyl-D-glucosamine
KM: 5.2 mM for N-acetyl-D-glucosamine (E242Q, reverse conversion in the presence of 1 mM ATP); 7.4 mM for N-acetyl-D-glucosamine (R375K, reverse conversion in the presence of 1 mM ATP); 9.2 mM for N-acetyl-D-mannosamine (R375K, in the presence of 1 mM ATP); 13.4 mM for N-acetyl-D-glucosamine (E218D, reverse conversion in the presence of 1 mM ATP); 13.9 mM for N-acetyl-D-mannosamine (R375A, in the presence of 1 mM ATP); 14.8 mM for N-acetyl-D-mannosamine (wild type, at pH 7, in the presence of 1 mM ATP); 15.5 mM for N-acetyl-D-mannosamine (E218A, in the presence of 1 mM ATP); 15.6 mM for N-acetyl-D-mannosamine (wild type, at pH 8, in the presence of 1 mM ATP); 16.7 mM for N-acetyl-D-glucosamine (C370A, reverse conversion in the presence of 1 mM ATP); 16.7 mM for N-acetyl-D-glucosamine (R375A, reverse conversion in the presence of 1 mM ATP); 21 mM for N-acetyl-D-mannosamine (E218D, in the presence of 1 mM ATP); 21.3 mM for N-acetyl-D-mannosamine (C370A, in the presence of 1 mM ATP); 24.4 mM for N-acetyl-D-glucosamine (E218A, reverse conversion in the presence of 1 mM ATP); 25.4 mM for N-acetyl-D-glucosamine (wild type, reverse conversion in the presence of 1 mM ATP); 27.2 mM for N-acetyl-D-mannosamine (N179A, in the presence of 1 mM ATP); 32.7 mM for N-acetyl-D-mannosamine (wild type, at pH 9, in the presence of 1 mM ATP); 45.7 mM for N-acetyl-D-glucosamine (N179A, reverse conversion in the presence of 1 mM ATP); 53.8 mM for N-acetyl-D-mannosamine (E242Q, in the presence of 1 mM ATP); 57.33 mM for N-acetyl-D-mannosamine (wild type, at pH 6 in the presence of 1 mM ATP)
Specific activity: 5.6 µmol/min/mg (E242Q, reverse conversion in the presence of 1 mM ATP); 6.2 µmol/min/mg (R375A, reverse conversion in the presence of 1 mM ATP); 6.6 µmol/min/mg (E218A, reverse conversion in the presence of 1 mM ATP); 8.1 µmol/min/mg (E242Q, in the presence of 1 mM ATP); 8.9 µmol/min/mg (R375K, reverse conversion in the presence of 1 mM ATP); 22.8 µmol/min/mg (E218A, in the presence of 1 mM ATP); 46.5 µmol/min/mg (E218D, reverse conversion in the presence of 1 mM ATP); 50.8 µmol/min/mg (N179A, reverse conversion in the presence of 1 mM ATP); 54.8 µmol/min/mg (R375A, in the presence of 1 mM ATP); 85.9 µmol/min/mg (C370A, reverse conversion in the presence of 1 mM ATP); 94.3 µmol/min/mg (R375K, in the presence of 1 mM ATP); 123.8 µmol/min/mg (wild type, reverse conversion in the presence of 1 mM ATP); 256.4 µmol/min/mg (E218D, in the presence of 1 mM ATP); 258.5 µmol/min/mg (N179A, in the presence of 1 mM ATP); 351 µmol/min/mg (C370A, in the presence of 1 mM ATP); 525.8 µmol/min/mg (wild type, in the presence of 1 mM ATP)
Variants: C370A (site directed mutagenesis); E218A (site directed mutagenesis); E218D (site directed mutagenesis); E242Q (site directed mutagenesis); E308A (site directed mutagenesis); E308D (site directed mutagenesis); H239A (site directed mutagenesis); H239N (site directed mutagenesis); H372A (site directed mutagenesis); H372I (site directed mutagenesis); H372N (site directed mutagenesis); N179A (site directed mutagenesis); R375A (site directed mutagenesis); R375K (site directed mutagenesis); R57A (site directed mutagenesis); R57K (site directed mutagenesis)
pH optimum: 7
pH range: 7-9.5
Crystal structure: of its apoform
Cloning: expression in Escherichia coli
Purification: of the recombinant proteins, wild type and mutants by immobilized nickel-ion chromatography
Names used: bGlcNAc 2-epimerase (recombinant protein); GlcNAc 2-epimerase; N-acyl-D-glucosamine 2-epimerase; N-acylglucosamine 2-epimerase

Hu, S.; Chen, J.; Yang, Z.; Shao, L.; Bai, H.; Luo, J.; Jiang, W.; Yang, Y. Coupled bioconversion for preparation of N-acetyl-D-neuraminic acid using immobilized N-acetyl-D-glucosamine-2-epimerase and N-acetyl-D-neuraminic acid lyase (2010), Appl. Microbiol. Biotechnol., 85, 1383-1391.
Organisms: Sus scrofa
Protein: RENBP (P17560)
Natural substrates and products: N-acetyl-D-mannosamine <=> N-acetyl-D-glucosamine
Specific activity: Escherichia coli cells harboring the recombinant plasmid are grown at 37°C in TB medium and induced by adding lactose to a final concentration of 1% lactose, samples are taken every 2 h, and the highest activity is 0.825 U/ml after fermentation for 22 h, activity is determined in 1 ml of reaction solution (100 mM Tris-HCl, pH 7.5, 100 mM GlcNAc, 10 mM MgCl2, and 2.5 mM ATP); 0.07818 µmol/min/mg (AGE, immobilized recombinant enzyme, the activity yield of immobilized enzyme is approximately 30% of the free enzyme, activity is determined in 1 ml of reaction solution (100 mM Tris-HCl, pH 7.5, 100 mM GlcNAc, 10 mM MgCl2, and 2.5 mM ATP)); 0.49 µmol/min/mg (specific activity in crude extract after expression in Escherichia coli cells, activity is determined in 1 ml of reaction solution (100 mM Tris-HCl, pH 7.5, 100 mM GlcNAc, 10 mM MgCl2, and 2.5 mM ATP)); 29.13 µmol/min/mg (recombinant enzyme after purification, activity is determined in 1 ml of reaction solution (100 mM Tris-HCl, pH 7.5, 100 mM GlcNAc, 10 mM MgCl2, and 2.5 mM ATP))
Source tissue: kidney
Temperature optimum: 37 °C (assay at)
Cloning: expression in Escherichia coli
Purification: by FP-based affinity chromatography
Application: biotechnology (coupled bioconversion for preparation of N-acetyl-D-neuraminic acid using immobilized N-acetyl-D-glucosamine-2-epimerase and N-acetyl-D-neuraminic acid lyase, a two-step enzymatic system involving immobilized both enzymes is used for the conversion of GlcNAc to NeuAc in a single reactor, optimum ratio is 3-6.25 U/ml of N-acetyl-D-glucosamine-2-epimerase and 12.5-25 U/ml of N-acetyl-D-neuraminic acid lyase)
Names used: AGE; N-acetyl-D-glucosamine-2-epimerase

Zhang, Y.; Tao, F.; Du, M.; Ma, C.; Qiu, J.; Gu, L.; He, X.; Xu, P. An efficient method for N-acetyl-D-neuraminic acid production using coupled bacterial cells with a safe temperature-induced system (2010), Appl. Microbiol. Biotechnol., 86, 481-489.
Organisms: Synechocystis sp. PCC 6803
Natural substrates and products: N-acetyl-D-mannosamine <=> N-acetyl-D-glucosamine
Cofactors: ATP (necessary activator of the GlcNAc 2-epimerase)
Molecular weight: 40000 Da (determined by SDS-PAGE)
pH optimum: 7.5 (assay at)
Cloning: 2 recombinant Escherichia coli strains capable of expressing N-acetyl-D-glucosamine 2-epimerase and N-acetyl-D-neuraminic acid aldolase are constructed based on a highly efficient temperature-responsive expression system which is safe compared to chemical-induced systems and coupled in N-acetyl-D-neuraminic acid production
Application: biotechnology (efficient method for N-acetyl-D-neuraminic acid production using coupled bacterial cells with a safe temperature-induced system, a precursor for producing many pharmaceutical drugs such as zanamivir which have been used in clinical trials to treat and prevent the infection with influenza virus, such as the avian influenza virus H5N1 and the current 2009 H1N1)
Names used: AGE; GlcNAc 2-epimerase; N-acetyl-D-glucosamine 2-epimerase

Sola-Carvajal, A.; Sanchez-Carron, G.; Garcia-Garcia, M.I.; Garcia-Carmona, F.; Sanchez-Ferrer, A. Properties of BoAGE2, a second N-acetyl-D-glucosamine 2-epimerase from Bacteroides ovatus ATCC 8483 (2012), Biochimie, 94, 222-230.
Organisms: Bacteroides ovatus, Bacteroides ovatus ATCC 8483
Protein: A7LVG6 (gene BACOVA_01816) [Bacteroides ovatus, Bacteroides ovatus ATCC 8483]
Natural substrates and products: N-Acyl-D-glucosamine <=> N-Acyl-D-mannosamine [Bacteroides ovatus, Bacteroides ovatus ATCC 8483]
Substrates and products: N-acetyl-D-mannosamine <=> N-acetyl-D-glucosamine (activity of isozyme AGE2, catalytic efficiency for ManNAc synthesis of the isozyme is higher than that for GlcNAc synthesis, coupled assay with N-acyl-D-mannosamine dehydrogenase, EC 1.1.1.233) [Bacteroides ovatus, Bacteroides ovatus ATCC 8483]
Activators (+): ADP (lower activating effect compared to ATP) [Bacteroides ovatus]; ATP (activates isozyme AGE2, incubation with ATP stabilized its structure, raising its melting temperature by about 8 degrees) [Bacteroides ovatus]; dATP (lower activating effect compared to ATP) [Bacteroides ovatus]; dCTP (low activating effect) [Bacteroides ovatus]; dTTP (low activating effect) [Bacteroides ovatus]; renin (activates isozyme BoAGE2, unrelatedly with the unique native N-terminal tag, an addiional 27-amino acid tag sequence, detagged enzyme is also activated by renin. BoAGE2 can be considered a renin-binding protein) [Bacteroides ovatus]
Inhibitors (-): AMP (slight inhibition) [Bacteroides ovatus]; dGTP [Bacteroides ovatus]
Function: evolution (AGE enzymes can be divided in 3 different groups,overview) [Bacteroides ovatus]; three-dimensional structure modeling, overview [Bacteroides ovatus]
Subunits: three-dimensional structure modeling, overview [Bacteroides ovatus]
pH optimum: 8.5 (both reaction directions) [Bacteroides ovatus]
pH range: 6.5-9.5 (activity range in both reaction directions) [Bacteroides ovatus]
Temperature optimum: 45 °C (both reaction directions) [Bacteroides ovatus]
Temperature range: 25-60 °C (activity range, activity increases up to 60°C) [Bacteroides ovatus]
pH stability: 5.5-8.5 (50% activity remaining within this range after 24h) [Bacteroides ovatus]
Cloning: gene BACOVA_01816, expression of His-tagged enzyme in Escherichia coli strain Rosetta (DE3)pLys [Bacteroides ovatus]
Purification: recombinant His-tagged enzyme from Escherichia coli strain Rosetta (DE3)pLys by ultrafiltration and nickel affinityy chromatography [Bacteroides ovatus]
Application: synthesis (BoAGE2 a promising biocatalyst for sialic acid production using cheap GlcNAc as starting material) [Bacteroides ovatus]
Names used: AGE [Bacteroides ovatus]; AGE2 [Bacteroides ovatus]; N-acyl-D-glucosamine 2-epimerase [Bacteroides ovatus]